1-Methylpyrrolinium <=> (-)-Hygrine
KEGG reaction R08428

Equation:
1-Methylpyrrolinium <=> (-)-Hygrine

Compounds:
- 1-Methylpyrrolinium (C06178, C5H10N)
- (-)-Hygrine (C11359, C8H15NO)

Substrate-product pairs:
- 1-Methylpyrrolinium / (-)-Hygrine (RC01627)

Comment:
- multi-step reaction
- incomplete reaction
